Hmgn2 (MGI:MGI:96136)
Organism: Mus musculus
Type: Gene Ontology causal activity model

Annotated activities:
- Hmgn2 acts causally upstream of or within regulation of transcription by RNA polymerase II [PMID 21278158]
- Hmgn2 acts causally upstream of or within regulation of development, heterochronic [PMID 11133167]
- Hmgn2 acts causally upstream of or within negative regulation of transcription by RNA polymerase II [PMID 23975681]
Other statements:
- Hmgn2 (located in nucleus (part of oocyte)) [PMID 11133167]